# Cytochrome c oxidase, prokaryotes
KEGG module M00155
Class: Pathway modules > Energy metabolism > ATP synthesis

## Required orthologs, block by block
1. complex of cytochrome c oxidase subunit II (coxB, ctaC, K02275) + [[complex of cytochrome c oxidase subunit I (coxA, ctaD, K02274) + cytochrome c oxidase subunit III (coxC, ctaE, K02276)] or cytochrome c oxidase subunit I+III (coxAC, K15408)] + optionally [cytochrome c oxidase subunit IV (coxD, ctaF, K02277) or cytochrome c oxidase subunit IV (ctaF, K27109)]

## Logical definition
K02275+(K02274+K02276,K15408)-(K02277,K27109)

## Compounds
- Oxygen (C00007)
- Ferrocytochrome c (C00126)
- H+ (C00080)
- Ferricytochrome c (C00125)
- H2O (C00001)

## Organisms with the complete set
- 5836 genomes: Bacteria 5601, Archaea 118, Other 117
- Including Bacillus subtilis subsp. subtilis 168

## Pathways
- Oxidative phosphorylation (map00190)
- Metabolic pathways (map01100)
